Left side:
- bacterioruberin: CHEBI:49388; formula C50H76O4, charge 0; SMILES CC(/C=C/C=C(C)/C=C/C=C(C)/C=C/[C@H](CCC(C)(C)O)C(C)(C)O)=C\C=C\C=C(C)\C=C\C=C(C)\C=C\C=C(C)\C=C\[C@H](CCC(C)(C)O)C(C)(C)O
Right side:
- monoanhydrobacterioruberin: CHEBI:87122; formula C50H74O3, charge 0; SMILES CC(C)=CC[C@@H](/C=C/C(C)=C/C=C/C(C)=C/C=C/C(C)=C/C=C/C=C(C)/C=C/C=C(C)/C=C/C=C(C)/C=C/[C@H](CCC(C)(C)O)C(C)(C)O)C(C)(C)O
- H2O [water]: CHEBI:15377; formula H2O, charge 0; SMILES O
Reaction SMILES (left to right): CC(/C=C/C=C(C)/C=C/C=C(C)/C=C/[C@H](CCC(C)(C)O)C(C)(C)O)=C\C=C\C=C(C)\C=C\C=C(C)\C=C\C=C(C)\C=C\[C@H](CCC(C)(C)O)C(C)(C)O>>CC(C)=CC[C@@H](/C=C/C(C)=C/C=C/C(C)=C/C=C/C(C)=C/C=C/C=C(C)/C=C/C=C(C)/C=C/C=C(C)/C=C/[C@H](CCC(C)(C)O)C(C)(C)O)C(C)(C)O.[H]O[H]
Status: approved, chemically balanced.

Literature: PMID:25712483

These participants make up RHEA:47268: bacterioruberin = monoanhydrobacterioruberin + H2O
Cross-references: MetaCyc RXN-16709
Comment: RHEA:47268 part of RHEA:38375
